Protein: clp1
Species: Schizosaccharomyces pombe
Database: Gene Ontology annotations (PomBase)
Regulator gene: SPAC1782.09c, Cdc14 family protein phosphatase Clp1

Targets (19):
- cdc25 (SPAC24H6.05), protein tyrosine phosphatase Cdc25: target of protein serine/threonine phosphatase activity, direct assay, during or as part of regulation of mitotic cytokinesis, PMID 15128870
- clp1 (SPAC1782.09c), Cdc14 family protein phosphatase Clp1: target of protein serine/threonine phosphatase activity, direct assay, during or as part of mitotic telophase, positive regulation of exit from mitosis, PMID 16950131
- cdc15 (SPAC20G8.05c), F-BAR domain protein Cdc15: target of protein serine/threonine phosphatase activity, direct assay, during or as part of positive regulation of mitotic actomyosin contractile ring assembly, PMID 18378776
- myo2 (SPCC645.05c), myosin II heavy chain myo2: target of protein serine/threonine phosphatase activity, direct assay, PMID 18378776
- mde4 (SPBC6B1.04), microtubule-site clamp monopolin complex subunit Mde4: target of protein serine/threonine phosphatase activity, experiment, during or as part of mitotic anaphase B, positive regulation of mitotic spindle elongation, PMID 19523829
- ase1 (SPAPB1A10.09), antiparallel microtubule cross-linking factor Ase1: target of protein serine/threonine phosphatase activity, direct assay, during or as part of mitotic anaphase B, positive regulation of mitotic spindle elongation, PMID 19686686
- klp9 (SPBC15D4.01c), kinesin-6 family microtubule motor protein Klp9: target of protein serine/threonine phosphatase activity, direct assay, PMID 19686686; target of protein serine/threonine phosphatase activity, experiment, during or as part of mitotic anaphase B, positive regulation of mitotic spindle elongation, PMID 28178520
- nsk1 (SPAC3G9.01), Clp1-interacting, microtubule plus-end binding Nsk1: target of protein serine/threonine phosphatase activity, direct assay, during or as part of mitotic anaphase A, PMID 21965289; target of protein serine/threonine phosphatase activity, direct assay, PMID 22065639
- shk1 (SPBC1604.14c), PAK-like kinase Shk1: target of protein serine/threonine phosphatase activity, direct assay, PMID 23297348
- klp6 (SPBC1685.15c), kinesin-8 family plus-end directed microtubule motor Klp6: target of protein serine/threonine phosphatase activity, direct assay, PMID 23297348
- nrm1 (SPBC16A3.07c), protein nrm1: target of protein serine/threonine phosphatase activity, direct assay, PMID 23297348
- cdc10 (SPBC336.12c), DNA-binding transcription factor, MBF transcription factor complex subunit Cdc10: target of protein serine/threonine phosphatase activity, direct assay, PMID 23297348
- sep1 (SPBC4C3.12), DNA-binding forkhead transcription factor Sep1: target of protein serine/threonine phosphatase activity, direct assay, PMID 23297348
- res1 (SPBC725.16), MBF transcription factor complex subunit Res1: target of protein serine/threonine phosphatase activity, direct assay, PMID 23297348
- sap1 (SPCC1672.02c), switch-activating protein Sap1: target of protein serine/threonine phosphatase activity, direct assay, PMID 23297348
- cdc11 (SPCC1739.11c), SIN component scaffold protein cdc11: target of protein serine/threonine phosphatase activity, direct assay, PMID 23297348
- cdc12 (SPAC1F5.04c), cytokinetic formin Cdc12: target of protein serine/threonine phosphatase activity, experiment, during or as part of positive regulation of mitotic actomyosin contractile ring assembly, PMID 29343550
- dis1 (SPCC736.14), TOG/XMAP215 microtubule plus end tracking polymerase Dis1: target of protein serine/threonine phosphatase activity, mutant phenotype, PMID 34080538
- pxl1 (SPBC4F6.12), paxillin-like protein Pxl1: target of protein serine/threonine phosphatase activity, experiment, during or as part of positive regulation of exit from mitosis, PMID 34133210
